Pathway figure: Schematic view of the anti-inflammatory roles of SLPI in obesity-related atherosclerosis pathway
Paper: Secretory leukocyte protease inhibitor promising protective roles in obesity-associated atherosclerosis. Qiao-Qing Zhong, et al. Exp Biol Med (Maywood). 2017 Feb;242(3):250-257. PMC5384497, F1
Text mining of the figure suggests these Homo sapiens genes: TLR4, SLPI, IK, ICAM1

Caption: Schematic view of the anti-inflammatory roles of SLPI in obesity-related atherosclerosis pathway. In obesity-related chronic low-grade inflammatory status, SLPI may act as an anti-inflammation factor through several aspects: (1) inhibit the activation of NF- κB; (2) prevent endogenous IκBα degradation; (3) bind to the DNA of NF-κB regions within the IL-8 and TNF-α promoters, and prevent p65 interaction with the NF-κB consensus region; (4) may be interference with parallel pro-inflammatory signaling pathways to inhibit cytokine production. All of those consequently lower the production of pro-inflammatory adipokines and the expression of adhesion molecules, which are conformed to lead to atherosclerosis through varies pathways. (−): inhibit; (+): promote. (A color version of this figure is available in the online journal.)
